MNXR164178: reaction in the MetaNetX namespace

Reaction: (5Z,8Z,11Z,14Z)-eicosatetraenoate (MNXM1107770) + a reduced flavin (MNXM728238) + O2 (MNXM735438) = 14,15-epoxy-(5Z,8Z,11Z)-eicosatrienoate (MNXM6053) + an oxidized flavin (MNXM729100) + H2O (WATER)
Not balanced or not checked.
Compounds:
- (5Z,8Z,11Z,14Z)-eicosatetraenoate (MNXM1107770; chebi:32395), C20H31O2, charge -1, SMILES CCCCC/C=C\C/C=C\C/C=C\C/C=C\CCCC(=O)[O-]
- a reduced flavin (MNXM728238; chebi:62787), C12H11N4O2*, charge 0, SMILES [*]N1C2=CC(C)=C(C)C=C2NC2=C1NC(=O)NC2=O
- O2 (MNXM735438; chebi:15379), O2, charge 0, SMILES O=O
- 14,15-epoxy-(5Z,8Z,11Z)-eicosatrienoate (MNXM6053; chebi:84024), C20H31O3, charge -1, SMILES CCCCCC1OC1C/C=C\C/C=C\C/C=C\CCCC(=O)[O-]
- an oxidized flavin (MNXM729100; chebi:60531), C12H8N4O2*, charge -1, SMILES [*]N1C2=CC(C)=C(C)C=C2N=C2C(=O)[N-]C(=O)N=C21
- H2O (WATER; mnx:WATER), H2O, charge 0, SMILES [H]O[H]
EC numbers: 1.14.14.M19

The same reaction in each source database:
- MetaCyc RXN-19058: arachidonate + dioxygen + a reduced [NADPH-hemoprotein reductase] => 14,15-EET + H2O + an oxidized [NADPH-hemoprotein reductase]
